Biotransformation rule bt0058: aliphatic Nitroester -> Hydroxyaliphatic + Nitrite (EAWAG-BBD)

Aerobic Likelihood: Unlikely
EAWAG-BBD Reaction(s):
- 1,2-Dinitroglycerol (OCC(CO[N+]([O-])=O)O[N+]([O-])=O) + NADPH => 1-Mononitroglycerol (OCC(O)CO[N+]([O-])=O) + NADP+ + NO2-; catalysed by xenobiotic reductase (EC 1.6.99.1); reference: Blehert DS, Fox BG, Chambliss GH. J Bacteriol (1999) 181(20): 6254-63.
- 1,2-Dinitroglycerol (OCC(CO[N+]([O-])=O)O[N+]([O-])=O) + NADPH => 2-Mononitroglycerol (OCC(CO)O[N+]([O-])=O) + NADP+ + NO2-; catalysed by xenobiotic reductase (EC 1.6.99.1); reference: Blehert DS, Fox BG, Chambliss GH. J Bacteriol (1999) 181(20): 6254-63.
- 1,3-Dinitroglycerol (OC(CO[N+]([O-])=O)CO[N+]([O-])=O) + NADPH => 1-Mononitroglycerol (OCC(O)CO[N+]([O-])=O) + NADP+ + NO2-; catalysed by xenobiotic reductase (EC 1.6.99.1); reference: Blehert DS, Fox BG, Chambliss GH. J Bacteriol (1999) 181(20): 6254-63.
- 1-Mononitroglycerol (OCC(O)CO[N+]([O-])=O) + NADPH => Glycerol (OCC(O)CO) + NADP+ + NO2-; catalysed by xenobiotic reductase (EC 1.6.99.1); reference: Blehert DS, Fox BG, Chambliss GH. J Bacteriol (1999) 181(20): 6254-63.
- 2-Mononitroglycerol (OCC(CO)O[N+]([O-])=O) + NADPH => Glycerol (OCC(O)CO) + NADP+ + NO2-; catalysed by xenobiotic reductase (EC 1.6.99.1); reference: Blehert DS, Fox BG, Chambliss GH. J Bacteriol (1999) 181(20): 6254-63.
- Nitroglycerin (NG) ([O-][N+](=O)OCC(CO[N+]([O-])=O)O[N+]([O-])=O) + NADPH => 1,2-Dinitroglycerol (OCC(CO[N+]([O-])=O)O[N+]([O-])=O) + NADP+ + NO2-; catalysed by xenobiotic reductase (EC 1.6.99.1); reference: Blehert DS, Fox BG, Chambliss GH. J Bacteriol (1999) 181(20): 6254-63.
- Nitroglycerin (NG) ([O-][N+](=O)OCC(CO[N+]([O-])=O)O[N+]([O-])=O) + NADPH => 1,3-Dinitroglycerol (OC(CO[N+]([O-])=O)CO[N+]([O-])=O) + NADP+ + NO2-; catalysed by xenobiotic reductase (EC 1.6.99.1); reference: Blehert DS, Fox BG, Chambliss GH. J Bacteriol (1999) 181(20): 6254-63.
- Pentaerythritol tetranitrate ([O-][N+](=O)OCC(CO[N+]([O-])=O)(CO[N+]([O-])=O)CO[N+]([O-])=O) + NADPH => Pentaerythritol trinitrate (OCC(CO[N+]([O-])=O)(CO[N+]([O-])=O)CO[N+]([O-])=O) + NADP+ + NO2-; catalysed by xenobiotic reductase (EC 1.6.99.1); reference: French CE, Nicklin S, Bruce NC. J Bacteriol (1996) 178(22): 6623-7.
- Pentaerythritol trinitrate (OCC(CO[N+]([O-])=O)(CO[N+]([O-])=O)CO[N+]([O-])=O) + NADPH => Pentaerythritol dinitrate (OCC(CO)(CO[N+]([O-])=O)CO[N+]([O-])=O) + NADP+ + NO2-; catalysed by xenobiotic reductase (EC 1.6.99.1); reference: French CE, Nicklin S, Bruce NC. J Bacteriol (1996) 178(22): 6623-7.
Enzymes whose known reactions match this rule in silico (enviLink): xenobiotic reductase (EC 1.6.99.1).